Grk6, G protein-coupled receptor kinase 6 (Macaca mulatta)
==========================================================

Lipid-related gene in the LIPID MAPS Proteome Database (LMP012668). Gene ID 59076. UniProt P97549, Q792R1, P97548.

Synonyms: Gprk6;
Alternate names: G protein-coupled receptor kinase 6; G-protein coupled receptor kinase 6; g protein-coupled receptor kinase GRK6;
Map Location: 17p14
Summary: G-protein coupled receptor kinase that desensitizes beta adrenergic receptors in myometrium [RGD, Feb 2006]